Ortholog: nonribosomal peptide synthetase protein VioO
KEGG ortholog K16102
Symbol: vioO

Pathways:
Nonribosomal peptide structures (map01054)

Functional classification:
KEGG Orthology (KO) > Brite Hierarchies > Protein families: metabolism > Polyketide biosynthesis proteins
Polyketide biosynthesis proteins > Nonribosomal peptide synthetase (NRPS) > Linear NRPS > Viomycin synthetase

References:
Thomas MG et al. Deciphering tuberactinomycin biosynthesis: isolation, sequencing, and annotation of the viomycin biosynthetic gene cluster. Antimicrob Agents Chemother 47:2823-30 (2003) doi:10.1128/AAC.47.9.2823-2830.2003
